Compound: Glaucarubolone
KEGG compound C08764

Properties
Formula: C20H26O8
Exact mass: 394.1628
Mol weight: 394.41

Classification
Phytochemical compounds > Terpenoids > Triterpenoids (C30) > Dammarenes

Cross-references
CAS: 1990-01-8
PubChem: 10957
KNApSAcK: C00003712
NIKKAJI: J34.243B
